Organism: Homo sapiens
Category: Drug Action

## Compounds and other labels in the diagram
Chloroxine

Pathway: Chloroxine Drug Metabolism Action Pathway (PW145329)